ISGF3 complex
Type: complex
Organism: Homo sapiens
Identifier: SIGNOR-C124
Members: STAT1, STAT2, IRF9

Curated causal relations that act on it:
IFNA1 stabilizes ISGF3 complex (complex) (indirect).
  Evidence (PMID 22171011; Homo sapiens; 2): IFN-I (IFN-_ and IFN-_) induces the assembly of IFN-stimulated gene factor 3 (ISGF3), a multimeric transcriptional activation complex composed of STAT1, STAT2, and IFN regulatory factor 9.

IFNA2 (Interferon alpha-2) stabilizes ISGF3 complex (complex).
  Evidence (PMID 22171011; Homo sapiens; 2): IFN-I (IFN-_ and IFN-_) induces the assembly of IFN-stimulated gene factor 3 (ISGF3), a multimeric transcriptional activation complex composed of STAT1, STAT2, and IFN regulatory factor 9.

JAK1 (Tyrosine-protein kinase JAK1) up-regulates the activity of ISGF3 complex (complex) by phosphorylation.
  Evidence (PMID 15120645; Homo sapiens): Despite signaling through distinct receptor complexes, type I IFNs and IFN-lambda activate similar signaling events and biological activities, consistent with their common ability to mediate an antiviral state in cells (Fig. 6). In both cases, receptor engagement leads via the activation of the Jak kinases Jak1 and Tyk2 to the activation of the IFN-stimulated gene factor 3 (ISGF3) transcription complex, composed of latent transcriptional factors of the Signal Transducers and Activators of Transcription (STAT) family, Stat1 and Stat2, and of the interferon regulatory factor (IRF) IRF9 (ISGF3g or p48).

TYK2 (Non-receptor tyrosine-protein kinase TYK2) up-regulates the activity of ISGF3 complex (complex) by phosphorylation.
  Evidence (PMID 15120645; Homo sapiens): Despite signaling through distinct receptor complexes, type I IFNs and IFN-lambda activate similar signaling events and biological activities, consistent with their common ability to mediate an antiviral state in cells (Fig. 6). In both cases, receptor engagement leads via the activation of the Jak kinases Jak1 and Tyk2 to the activation of the IFN-stimulated gene factor 3 (ISGF3) transcription complex, composed of latent transcriptional factors of the Signal Transducers and Activators of Transcription (STAT) family, Stat1 and Stat2, and of the interferon regulatory factor (IRF) IRF9 (ISGF3g or p48).

KPNB1 (Importin subunit beta-1) up-regulates the activity of ISGF3 complex (complex) by relocalization.
  Evidence (PMID 17596301; Chlorocebus aethiops): Although ORF6 causes a relocalization of KPNA2 from the cytosol to the ER/Golgi membrane, KPNA2 is not directly involved in the translocation of the STAT1:STAT2:IRF9 (ISGF3) complex into the nucleus; rather, KPNA1 interacts with KPNB1 to initiate ISGF3's nuclear localization.

IRF9 (Interferon regulatory factor 9) is a component of ISGF3 complex (complex).
  Evidence (PMID 8943351; in vitro; 2): The first STAT-containing transcription factor to be studied, the alpha-interferon-induced ISGF3, is composed of a Stat1:2 heterodimer and a weak DNA-binding protein, p48. The p48 and Stat1:2 heterodimer do not associate stably in the absence of DNA, but we show that amino acids approximately 150 to 250 of Stat1 and a COOH-terminal portion of p48 exhibit physical interaction, implying contact that stabilizes ISGF3

STAT1 (Signal transducer and activator of transcription 1-alpha/beta) is a component of ISGF3 complex (complex).
  Evidence (PMID 8943351; in vitro; 2): The first STAT-containing transcription factor to be studied, the alpha-interferon-induced ISGF3, is composed of a Stat1:2 heterodimer and a weak DNA-binding protein, p48. The p48 and Stat1:2 heterodimer do not associate stably in the absence of DNA, but we show that amino acids approximately 150 to 250 of Stat1 and a COOH-terminal portion of p48 exhibit physical interaction, implying contact that stabilizes ISGF3

STAT2 (Signal transducer and activator of transcription 2) is a component of ISGF3 complex (complex).
  Evidence (PMID 8943351; in vitro; 2): The first STAT-containing transcription factor to be studied, the alpha-interferon-induced ISGF3, is composed of a Stat1:2 heterodimer and a weak DNA-binding protein, p48. The p48 and Stat1:2 heterodimer do not associate stably in the absence of DNA, but we show that amino acids approximately 150 to 250 of Stat1 and a COOH-terminal portion of p48 exhibit physical interaction, implying contact that stabilizes ISGF3